microRNA: hsa-miR-627-5p
Species: Homo sapiens
Database: miRTarBase
Content: experimentally tested microRNA to target interactions; genes are those of the organism named

Repressed targets with strong evidence (2):
- LINC00958 (long independently transcribed non-coding RNA 958): Luciferase reporter assay, qRT-PCR (site CCCCCUGAGUGGAGAGACUCAG); PMID 37453096
- KDM3A (lysine demethylase 3A): GFP reporter assay, Western blot (site ucCUGUGGACUUUGAGAUUCAu); PMID 23619147

Weak evidence from HITS-CLIP, PMID 19536157 (1):
IPPK

Weak evidence from HITS-CLIP, PMID 23313552 (5):
ATXN7L3B, GEMIN4, INSIG1, TFRC, USP15

Weak evidence from HITS-CLIP, PMID 23706177 (2):
- CDKAL1 (CDKAL1 threonylcarbamoyladenosine tRNA methylthiotransferase)
- COX6B1 (cytochrome c oxidase subunit 6B1)

Weak evidence from HITS-CLIP, PMID 23824327 (13):
JMJD1C CORO2A KLHL12 ZNF548 TMX4 MSRB1 OGFRL1 ANTXR2 ICOSLG CLIC6 SLFN5 CYB561A3 PPP1R16B

Weak evidence from HITS-CLIP, PMID 27418678 (4):
CEP43, CKAP2L, KNSTRN, ST18

Weak evidence from PAR-CLIP, PMID 20371350 (6):
CEBPG, FLVCR1, PLD5, RPS16, SURF4, TMEM98

Weak evidence from PAR-CLIP, PMID 21572407 (2):
HSPA1B, BTF3L4

Weak evidence from PAR-CLIP, PMID 22012620 (3):
- CFAP97D1 (CFAP97 domain containing 1)
- EFNB2 (ephrin B2)
- ESCO2 (establishment of sister chromatid cohesion N-acetyltransferase 2)

Weak evidence from PAR-CLIP, PMID 22100165 (15):
- ARK2C (arkadia (RNF111) C-terminal like ring finger ubiquitin ligase 2C)
- CD1D (CD1d molecule)
- CENPN (centromere protein N)
- ERP44 (endoplasmic reticulum protein 44)
- FAM168A (family with sequence similarity 168 member A)
- HSBP1 (heat shock factor binding protein 1)
- LUZP1 (leucine zipper protein 1)
- METRN (meteorin, glial cell differentiation regulator)
- NKX6-1 (NK6 homeobox 1)
- NUTM2E (NUT family member 2E)
- OGT (O-linked N-acetylglucosamine (GlcNAc) transferase)
- SEPHS1 (selenophosphate synthetase 1)
- ST6GAL1 (ST6 beta-galactoside alpha-2,6-sialyltransferase 1)
- XPO7 (exportin 7)
- ZNF623 (zinc finger protein 623)

Weak evidence from PAR-CLIP, PMID 22291592 (1):
NAV1

Weak evidence from PAR-CLIP, PMID 23446348 (3):
- DUSP5 (dual specificity phosphatase 5)
- USP42 (ubiquitin specific peptidase 42)
- WEE1 (WEE1 G2 checkpoint kinase)

Weak evidence from PAR-CLIP, PMID 23592263 (8):
APH1A, CARNMT1, FOS, KANSL1, P3H2, PHF5A, PTPRB, SHMT2

Weak evidence from PAR-CLIP, PMID 24398324 (1):
- AGO2 (argonaute RISC catalytic component 2)

Weak evidence from PAR-CLIP, PMID 26701625 (3):
- ANKRD46 (ankyrin repeat domain 46)
- CBX8 (chromobox 8)
- RBM20 (RNA binding motif protein 20)

Weak evidence from PAR-CLIP, PMID 27292025 (1):
- BTG2 (BTG anti-proliferation factor 2)
